Pathway figure: Roles of PGs in hormone-dependent cancer metastasis
Paper: Proteoglycans in the Pathogenesis of Hormone-Dependent Cancers: Mediators and Effectors. George Tzanakakis, et al. Cancers (Basel). 2020 Sep;12(9):2401. PMC7563227, F2
Automatic matches of the figure's words to Homo sapiens gene names (unchecked): CS, STAT3, CCL20, SRC, CXCR2, SDC1, LRP6
Automatic matches of the figure's words to Mus musculus gene names (unchecked): hs, Cs, Stat3, Ccl20, Src, Cxcr2, Sdc1, Lrp6

Caption: Roles of PGs in hormone-dependent cancer metastasis. (A) Syndecan-1, partly through interactions with sIL-6R and LRP-6, induces NF-κΒ and STAT3 signaling to affect Il-6 expression and CCL20 expression, resulting in BC cell adhesion, tumor sphere formation, and metastasis. (B) Serglycin, through autocrine activation of the IL-8/CXCR2 signaling axis, causes increased expression of mesenchymal markers vimentin, fibronectin, and epithelial-to-mesenchymal transition (EMT)-related transcription factor Snail2, which results in enhanced EMT of BC cells. (C) Snail enhances the expressions of both the versican gene and the PAPSS2 gene; the latter encodes a sulfation pathway enzyme to promote breast cancer (BC) metastasis and tumor relapse. (D) Lumican enhances the expression of α2 and β1 integrin subunits in aggressive BC cells that attenuate downstream signaling pathways, including FAK, ERK1/2, MAPK 42/44, and Akt, resulting in increased MET and downregulation of metastasis. (E) Heparanase, a heparan sulfate degrading enzyme, enhances Akt, Stat5, and Src signaling to upregulate BC metastasis.
